Type: synthetic organic

Targets:
- mGlu5 receptor [Grm5] (allosteric modulator, negative; pKi 6.8; rat; PMID 14697765)
- mGlu5 receptor [GRM5] (allosteric modulator, negative; pIC50 7.4; human; PMID 14697765)

Ligand: compound 11a [PMID: 14697765]